1-Stearoyl-L-Phosphatidate (cpd36728) in ModelSEED biochemistry

formula C22H40O8PR, charge -2; SMILES *C(=O)O[C@H](COC(=O)CCCCCCCCCCCCCCCCC)COP(=O)([O-])[O-]

Synonyms: a 1-stearoyl 2-acyl-sn-glycerol 3-phosphate; a 1-stearoyl-2-acyl-sn-glycerol 3-phosphate

MetaCyc 1-Stearoyl-2-Acyl-Glycerol-P, 1-Stearoyl-L-Phosphatidate

Formed in:
- Acyl-[acyl-carrier protein] + 1-octadecanoyl-sn-glycerol 3-phosphate <=> ACP + 1-Stearoyl-L-Phosphatidate (rxn41206)
Consumed in:
- O2 + 2 H+ + 2 Reduced-ferredoxins + 1-Stearoyl-L-Phosphatidate <=> 2 H2O + 2 Oxidized-ferredoxins + 1-Oleoyl-L-Phosphatidate (rxn43777, EC 1.14.19.28)